Amobarbital Drug Metabolism Action Pathway (PW145391)

Organism: Homo sapiens
Category: Drug Action

Compounds and other labels in the diagram:
Amobarbital